Organism: Blochmanniella floridana

Sub-pathway: (S)-tetrahydrodipicolinate from L-aspartate
Step 3 of 4: 4-hydroxy-tetrahydrodipicolinate synthase, gene dapA (Bfl518), UniProt Q7VRT1, EC 4.3.3.7
  L-aspartate 4-semialdehyde + pyruvate = (2S,4S)-4-hydroxy-2,3,4,5-tetrahydrodipicolinate + H2O + H(+) [RHEA:34171]
  Location: Cytoplasm
  Evidence for the pathway: by sequence model
Step 4 of 4: 4-hydroxy-tetrahydrodipicolinate reductase, gene dapB (Bfl121), UniProt Q7VQK8, EC 1.17.1.8
  (S)-2,3,4,5-tetrahydrodipicolinate + NAD(+) + H2O = (2S,4S)-4-hydroxy-2,3,4,5-tetrahydrodipicolinate + NADH + H(+) [RHEA:35323]
  (S)-2,3,4,5-tetrahydrodipicolinate + NADP(+) + H2O = (2S,4S)-4-hydroxy-2,3,4,5-tetrahydrodipicolinate + NADPH + H(+) [RHEA:35331]
  Location: Cytoplasm
  Function: Catalyzes the conversion of 4-hydroxy-tetrahydrodipicolinate (HTPA) to tetrahydrodipicolinate.
  Evidence for the pathway: by sequence model

Sub-pathway: LL-2,6-diaminopimelate from (S)-tetrahydrodipicolinate (succinylase route)
Step 1 of 3: 2,3,4,5-tetrahydropyridine-2,6-dicarboxylate N-succinyltransferase, gene dapD (Bfl269), UniProt Q7VRE8, EC 2.3.1.117
  (S)-2,3,4,5-tetrahydrodipicolinate + succinyl-CoA + H2O = (S)-2-succinylamino-6-oxoheptanedioate + CoA [RHEA:17325]
  Location: Cytoplasm
  Evidence for the pathway: by sequence model
Step 3 of 3: Succinyl-diaminopimelate desuccinylase, gene dapE (Bfl517), UniProt Q7VRT2, EC 3.5.1.18
  N-succinyl-(2S,6S)-2,6-diaminopimelate + H2O = (2S,6S)-2,6-diaminopimelate + succinate [RHEA:22608]
  Cofactors: Zn(2+), Co(2+)
  Function: Catalyzes the hydrolysis of N-succinyl-L,L-diaminopimelic acid (SDAP), forming succinate and LL-2,6-diaminopimelate (DAP), an intermediate involved in the bacterial biosynthesis of lysine and meso-diaminopimelic acid, an essential component of bacterial cell walls.
  Evidence for the pathway: by sequence model

Sub-pathway: DL-2,6-diaminopimelate from LL-2,6-diaminopimelate
Step 1 of 1: Diaminopimelate epimerase, gene dapF (Bfl579), UniProt Q7VRM5, EC 5.1.1.7
  (2S,6S)-2,6-diaminopimelate = meso-2,6-diaminopimelate [RHEA:15393]
  Location: Cytoplasm
  Function: Catalyzes the stereoinversion of LL-2,6-diaminopimelate (L,L-DAP) to meso-diaminopimelate (meso-DAP), a precursor of L-lysine and an essential component of the bacterial peptidoglycan.
  Evidence for the pathway: by sequence model

Pathway: L-lysine biosynthesis via DAP pathway (amino-acid biosynthesis) in Blochmanniella floridana.
